Drug: Oren'akyoto
KEGG drug D09051

[Properties]
  Component: Coptis rhizome, Peony root, Scutellaria root, Asini corii collas, Dried egg yoak powder

[Efficacy]
  Antipruritic, Hemostatic, Hypnotic

[Classification]
  Classification of Japanese OTC drugs > Kampo preparations > 78 Kampo formulas (210 formulas)
  Risk category of Japanese OTC drugs > Second-class OTC drugs > TCM formulas > Oren'akyoto
  Traditional Chinese Medicine in Japan > Formulas > Formulas for replenishing Ying > Formulas for replenishing Ying
  Traditional Chinese Medicine in Japan > Formulas > Formulas for Qi > Sedative formulas

[Cross-references]
  PubChem: 96025732
